Curated chemical-gene interactions, Comparative Toxicogenomics Database
Organism: Homo sapiens

The compound results in decreased expression of protein:
- BCL2, CCNB1, CDK1 (PMID 18343026)

The compound results in decreased expression of mRNA:
- CCNB1, CDK1 (PMID 18343026)

The compound results in increased expression of protein:
- BAX (PMID 18343026)

The compound affects the expression of protein:
- TP53 (PMID 18343026)

Compound: kaempferol 7-O-glucoside (MeSH C524169)
